# OTUB1-UBC13-MMS2 complex

Organism: Homo sapiens
Source: CORUM
Cell line: U2OS cells; 293T cells
Purification: coimmunoprecipitation; far western blotting; surface plasmon resonance; x-ray crystallography
Reference: PMID 22679021

A deubiquitinating enzyme OTUB1 inhibits Lys-63-linked ubiquitination by binding to a ubiquitin-conjugating enzyme UBC13. The mechanism of human OTUB1-UBC13 interaction was revealed by human OTUB1-UBC13-MMS2 complex structure and structure-based mutagenesis. The atomic-level interactions presented by the OTUB1-UBC13-MMS2 complex structure are critical for Lys-63-linked ubiquitination inhibition.

Subunits (3):
- OTUB1 (OTU deubiquitinase, ubiquitin aldehyde binding 1): Ubiquitin thioesterase OTUB1
- UBE2N (ubiquitin conjugating enzyme E2 N): Ubiquitin-conjugating enzyme E2 N
- UBE2V2 (ubiquitin conjugating enzyme E2 V2): Ubiquitin-conjugating enzyme E2 variant 2

Synonyms: OTUB1-UBE2N-UBE2V2 complex
Functions: protein polyubiquitination; ubiquitin-protein transferase activity; regulation of DNA repair; double-strand break repair; protein ubiquitination; protein deubiquitination; ubiquitin protein ligase binding
